UMP biosynthesis via de novo pathway in Shewanella baltica (strain OS223)

Class: Pyrimidine metabolism

Sub-pathway: (S)-dihydroorotate from bicarbonate
Step 3 of 3: Dihydroorotase, gene pyrC (Sbal223_1016), UniProt B8E4P5, EC 3.5.2.3
  (S)-dihydroorotate + H2O = N-carbamoyl-L-aspartate + H(+) [RHEA:24296]
  Cofactors: Zn(2+)
  Function: Catalyzes the reversible cyclization of carbamoyl aspartate to dihydroorotate.
  Evidence for the pathway: by sequence model

Sub-pathway: orotate from (S)-dihydroorotate (quinone route)
Step 1 of 1: Dihydroorotate dehydrogenase (quinone), gene pyrD (Sbal223_1912), UniProt B8E984, EC 1.3.5.2
  (S)-dihydroorotate + a quinone = orotate + a quinol [RHEA:30187]
  Cofactors: FMN
  Location: Cell membrane; Peripheral membrane protein
  Evidence for the pathway: by sequence model
